Reaction: H+ + NADPH + t-Butylhydroperoxide <-> H2O + NADP+ + t-Butanol (SABIO-RK)

Mycobacterium smegmatis: catalase-peroxidase (EC 1.11.1.21).
  H+ + t-Butylhydroperoxide + NADPH => t-Butanol + H2O + NADP+; rate law Ping Pong; pH 7, 25 °C; Km(NADPH) 0.00017 ± 5e-05 M, Vmax 6.1 ± 1.6 s^-1, Vmax/Km(NADPH) 3.7e+04 ± 3000 M^-1 s^-1